A KEGG module

[Reaction steps]
(1) 3-Dehydroshikimate => 3,4-Dihydroxybenzoate. 3-Dehydroshikimate <=> 3,4-Dihydroxybenzoate + H2O (R01627, EC 4.2.1.118); catalysed by 3-dehydroshikimate dehydratase (asbF, K15652).
(2) 3,4-Dihydroxybenzoate => (3,4-Dihydroxybenzoyl)adenylate. ATP + 3,4-Dihydroxybenzoate <=> Diphosphate + (3,4-Dihydroxybenzoyl)adenylate (R12576, EC 6.2.1.62); catalysed by 3,4-dihydroxybenzoate---[aryl-carrier protein] ligase (asbC, K24110).
(3) (3,4-Dihydroxybenzoyl)adenylate => 3,4-Dihydroxybenzoyl-[aryl-carrier protein]. (3,4-Dihydroxybenzoyl)adenylate + Aryl-carrier protein <=> AMP + 3,4-Dihydroxybenzoyl-[aryl-carrier protein] (R12577, EC 6.2.1.62); catalysed by 3,4-dihydroxybenzoate---[aryl-carrier protein] ligase (asbC, K24110).
(4) New starting compound: Spermidine + Citrate => N-Citryl-spermidine. Spermidine + Citrate + ATP <=> N-Citryl-spermidine + AMP + Diphosphate (R12596, EC 6.3.2.-); catalysed by spermidine-citrate ligase (asbA, K24108).
(5) N-Citryl-spermidine => N8,N'8-Citryl-bis(spermidine). N-Citryl-spermidine + Spermidine + ATP <=> N8,N'8-Citryl-bis(spermidine) + AMP + Diphosphate (R12598, EC 6.3.2.-); catalysed by 3,4-dihydroxybenzoyl-citryl-spermidine/N-citryl-spermidine--spermidine ligase (asbB, K24109).
(6) N8,N'8-Citryl-bis(spermidine) => N1-(3,4-Dihydroxybenzoyl)-N8,N'8-citryl-bis(spermidine). N8,N'8-Citryl-bis(spermidine) + 3,4-Dihydroxybenzoyl-[aryl-carrier protein] <=> N1-(3,4-Dihydroxybenzoyl)-N8,N'8-citryl-bis(spermidine) + Aryl-carrier protein (R12600); catalysed by petrobactin synthase (asbE, K24112).
(7) From the product of step 4: N-Citryl-spermidine + 3,4-Dihydroxybenzoyl-[aryl-carrier protein] => N1-(3,4-Dihydroxybenzoyl)-N8-citryl spermidine. N-Citryl-spermidine + 3,4-Dihydroxybenzoyl-[aryl-carrier protein] <=> N1-(3,4-Dihydroxybenzoyl)-N8-citryl spermidine + Aryl-carrier protein (R12597); catalysed by petrobactin synthase (asbE, K24112).
(8) N1-(3,4-Dihydroxybenzoyl)-N8-citryl spermidine => N1-(3,4-Dihydroxybenzoyl)-N8,N'8-citryl-bis(spermidine). N1-(3,4-Dihydroxybenzoyl)-N8-citryl spermidine + Spermidine + ATP <=> N1-(3,4-Dihydroxybenzoyl)-N8,N'8-citryl-bis(spermidine) + AMP + Diphosphate (R12599, EC 6.3.2.-); catalysed by 3,4-dihydroxybenzoyl-citryl-spermidine/N-citryl-spermidine--spermidine ligase (asbB, K24109).
(9) N1-(3,4-Dihydroxybenzoyl)-N8,N'8-citryl-bis(spermidine) => Petrobactin. N1-(3,4-Dihydroxybenzoyl)-N8,N'8-citryl-bis(spermidine) + 3,4-Dihydroxybenzoyl-[aryl-carrier protein] <=> Petrobactin + Aryl-carrier protein (R12601); catalysed by petrobactin synthase (asbE, K24112).

[Required orthologs, block by block]
(1) 3-dehydroshikimate dehydratase (asbF, K15652)
(2) 3,4-dihydroxybenzoate---[aryl-carrier protein] ligase (asbC, K24110)
(3) aryl carrier protein AsbD (asbD, K24111)
(4) spermidine-citrate ligase (asbA, K24108)
(5) 3,4-dihydroxybenzoyl-citryl-spermidine/N-citryl-spermidine--spermidine ligase (asbB, K24109)
(6) petrobactin synthase (asbE, K24112)

[Logical definition]
K15652 K24110 K24111 K24108 K24109 K24112

[Organisms with the complete set]
84 genomes: Bacteria 84
Including Marinobacter nauticus VT8, Marinobacter nauticus ATCC 49840, Marinobacter sp. JH2, Marinobacter shengliensis, Marinobacter sp. RI1, Bacillus anthracis Ames

The module described above: Petrobactin biosynthesis, spermidine => petrobactin
KEGG module M01060
Class: Pathway modules > Biosynthesis of other secondary metabolites > Biosynthesis of other bacterial compounds

[Pathways]
Biosynthesis of various siderophores (map00975)
Metabolic pathways (map01100)
Biosynthesis of secondary metabolites (map01110)

[References]
Oves-Costales D et al. Petrobactin biosynthesis: AsbB catalyzes condensation of spermidine with N8-citryl-spermidine and its N1-(3,4-dihydroxybenzoyl) derivative. Chem Commun (Camb) 4034-6 (2008) doi:10.1039/b809353a
Pfleger BF et al. Structural and functional analysis of AsbF: origin of the stealth 3,4-dihydroxybenzoic acid subunit for petrobactin biosynthesis. Proc Natl Acad Sci U S A 105:17133-8 (2008) doi:10.1073/pnas.0808118105
